Causal activity model. Organism: Saccharomyces cerevisiae S288C.

1. ethanolamine kinase activity, enabled by EKI1 [automatically integrated combinatorial: GO_REF:0000123]
   ATP(4-) + ethanolaminium(1+) => hydron + ADP(3-) + O-phosphonatoethanaminium(1-) [GO_REF:0000123]
   occurs in: cytosol [GO_REF:0000123]
   part of: glycerophospholipid biosynthetic process [GO_REF:0000123]
   provides input for step 2 (ECT1 ethanolamine-phosphate cytidylyltransferase activity) [automatically integrated combinatorial: GO_REF:0000123]

2. ethanolamine-phosphate cytidylyltransferase activity, enabled by ECT1 [automatically integrated combinatorial: GO_REF:0000123]
   hydron + CTP(4-) + O-phosphonatoethanaminium(1-) => diphosphoric acid + CDP-ethanolamine(1-) [GO_REF:0000123]
   occurs in: cytosol [GO_REF:0000123]
   part of: glycerophospholipid biosynthetic process [GO_REF:0000123]
   provides input for step 3 (EPT1 ethanolaminephosphotransferase activity) [automatically integrated combinatorial: GO_REF:0000123]

3. ethanolaminephosphotransferase activity, enabled by EPT1 [automatically integrated combinatorial: GO_REF:0000123]
   1,2-diacyl-sn-glycerol + CDP-ethanolamine(1-) => hydron + phosphatidylethanolamine + cytidine 5'-monophosphate(2-) [GO_REF:0000123]
   occurs in: cytosol [GO_REF:0000123]
   part of: glycerophospholipid biosynthetic process [GO_REF:0000123]

Gene products: ECT1, EKI1, EPT1

Model: phospholipid biosynthesis II (Kennedy pathway)